EC 2.4.1.288: galactofuranosylgalactofuranosylrhamnosyl-N-acetylglucosaminyl-diphospho-decaprenol beta-1,5/1,6-galactofuranosyltransferase

Class: Transferases (EC 2.-.-.-) > Glycosyltransferases (EC 2.4.-.-) > Hexosyltransferases (EC 2.4.1.-)
Reaction catalysed:
- beta-D-galactofuranosyl-(1->5)-beta-D-galactofuranosyl-(1->4)-alpha-L-rhamnosyl-(1->3)-N-acetyl-alpha-D-glucosaminyl-diphospho-trans,octa-cis-decaprenol + 28 UDP-alpha-D-galactofuranose = [beta-D-galactofuranosyl-(1->5)-beta-D-galactofuranosyl-(1->6)]14-beta-D-galactofuranosyl-(1->5)-beta-D-galactofuranosyl-(1->4)-alpha-L-rhamnopyranosyl-(1->3)-N-acetyl-alpha-D-glucosaminyl-diphospho-trans,octa-cis-decaprenol + 28 UDP + 28 H(+)
Rhea reactions: beta-D-galactofuranosyl-(1->5)-beta-D-galactofuranosyl-(1->4)-alpha-L-rhamnosyl-(1->3)-N-acetyl-alpha-D-glucosaminyl-diphospho-trans,octa-cis-decaprenol + 28 UDP-alpha-D-galactofuranose = [beta-D-galactofuranosyl-(1->5)-beta-D-galactofuranosyl-(1->6)]14-beta-D-galactofuranosyl-(1->5)-beta-D-galactofuranosyl-(1->4)-alpha-L-rhamnopyranosyl-(1->3)-N-acetyl-alpha-D-glucosaminyl-diphospho-trans,octa-cis-decaprenol + 28 UDP + 28 H(+) (RHEA:34391)
Comments:
- Isolated from Mycobacterium tuberculosis.
- The enzyme adds approximately twenty-eight galactofuranosyl residues with alternating 1->5 and 1->6 links forming a galactan domain with approximately thirty galactofuranosyl residues.
- Involved in the formation of the cell wall in mycobacteria.
Cofactors recorded on its proteins: Mn(2+) (2), Mg(2+) (2)
Pathways recorded on its proteins:
- Cell wall biogenesis; cell wall polysaccharide biosynthesis (2)

Swiss-Prot proteins (2 in 2 organisms):
- Mycobacterium tuberculosis (strain ATCC 25618 / H37Rv): glfT2 (O53585)
- Mycolicibacterium smegmatis (strain ATCC 700084 / mc(2)155) (Mycobacterium smegmatis): glfT2 (A0R628)
